Organism: Cucurbita maxima (Pumpkin) (Winter squash)

Member: Ent-kaur-16-ene synthase, chloroplastic, UniProt Q39548, EC 4.2.3.19
  ent-copalyl diphosphate = ent-kaur-16-ene + diphosphate [RHEA:22220]
  Cofactors: Mg(2+)
  Location: Plastid, chloroplast
  Function: Catalyzes the conversion of ent-copalyl diphosphate to the gibberellin precursor ent-kaur-16-ene.

Pathway: gibberellin biosynthesis (plant hormone biosynthesis) in Cucurbita maxima (Pumpkin) (Winter squash).
